MNXR167054: reaction in the MetaNetX namespace

Reaction: 3-hydroxyisoheptadecanoyl-CoA (MNXM101839) = (2E)-15-methylhexadecenoyl-CoA (MNXM105820) + H2O (WATER)
Mass and charge balanced.

The same reaction in each source database:
- Rhea 35359: 3-hydroxyisoheptadecanoyl-CoA = (2E)-15-methylhexadecenoyl-CoA + H2O
